indole glucosinolate activation (intact plant cell)

Organisms with evidence: Arabidopsis thaliana
Source: PlantCyc 17.0

Steps:
1. glucobrassicin + H2O => (indol-3-yl)-N-(sulfonatooxy)methanimidothioate + D-glucopyranose + H+ (EC 3.2.1.147; RXN-1444)
   enzyme: indol-3-ylmethylglucosinolate glucohydrolase [Arabidopsis thaliana], encoded by PEN2 (AT2G44490)
2. (indol-3-yl)-N-(sulfonatooxy)methanimidothioate => indolylmethylisothiocyanate + sulfate (RXNQT-4350; spontaneous)
3. indolylmethylisothiocyanate + glutathione => indol-3-ylmethylisothiocyanate-glutathione (EC 2.5.1.18; RXNQT-4363)
   no enzyme is linked to this step in the database
4. indol-3-ylmethylisothiocyanate-glutathione + H2O => indol-3-ylmethylisothiocyanate-[γ-Glu-Cys} + glycine (EC 3.4.17.25; RXN-19576)
   no enzyme is linked to this step in the database
5. indol-3-ylmethylisothiocyanate-[γ-Glu-Cys} + H2O => indol-3-ylmethylisothiocyanate-L-cysteine + L-glutamate (EC 3.4.19.13; RXN-19574)
   no enzyme is linked to this step in the database
6. indol-3-ylmethylisothiocyanate-L-cysteine => 3-(aminomethyl)indole + raphanusamate (RXNQT-4364)
   no enzyme is linked to this step in the database
7. glucobrassicin + dioxygen + a reduced [NADPH-hemoprotein reductase] => 4-hydroxyglucobrassicin + an oxidized [NADPH-hemoprotein reductase] + H2O (EC 1.14.13; RXN-2162)
   enzyme: CYP81F3 monooxygenase [Arabidopsis thaliana], encoded by AT4G37400; evidence: PMID 21317374. Note: In Arabidopsis, there are four members in the CYP81F subfamily. Heterologous expression and enzyme assay indicated that all four catalyzed the conversion of I3M to 1OH-I3M. However, Genetics data indicated that CYP81F4 is mainly responsible for the generation of 1MO-I3M, the downstream methylated product of 1OH-I3M, in vivo. 1MO-I3M was virtually absent in CYP81F4 knockout mutants. CYP81F1, CYP81F2 and CYP81F3, but not CYP81F4, catalyzed the conversion of I3M to 4OH-I3M. But mutant glucosinolate profiling data only supported the in vivo role of CYP81F2 and CYP81F3. The biological role of CYP81F1 remains to be identified.
   enzyme: CYP81F2 monooxygenase [Arabidopsis thaliana], encoded by AT5G57220; evidence: PMID 21317374. Note: In Arabidopsis, there are four members in the CYP81F subfamily. Heterologous expression and enzyme assay indicated that all four catalyzed the conversion of I3M to 1OH-I3M. However, Genetics data indicated that CYP81F4 is mainly responsible for the generation of 1MO-I3M, the downstream methylated product of 1OH-I3M, in vivo. 1MO-I3M was virtually absent in CYP81F4 knockout mutants. CYP81F1, CYP81F2 and CYP81F3, but not CYP81F4, catalyzed the conversion of I3M to 4OH-I3M. But mutant glucosinolate profiling data only supported the in vivo role of CYP81F2 and CYP81F3. The biological role of CYP81F1 remains to be identified.
   enzyme: CYP81F1 monooxygenase [Arabidopsis thaliana], encoded by AT4G37430; evidence: PMID 21317374. Note: In Arabidopsis, there are four members in the CYP81F subfamily. Heterologous expression and enzyme assay indicated that all four catalyzed the conversion of I3M to 1OH-I3M. However, Genetics data indicated that CYP81F4 is mainly responsible for the generation of 1MO-I3M, the downstream methylated product of 1OH-I3M, in vivo. 1MO-I3M was virtually absent in CYP81F4 knockout mutants. CYP81F1, CYP81F2 and CYP81F3, but not CYP81F4, catalyzed the conversion of I3M to 4OH-I3M. But mutant glucosinolate profiling data only supported the in vivo role of CYP81F2 and CYP81F3. The biological role of CYP81F1 remains to be identified.
8. S-adenosyl-L-methionine + 4-hydroxyglucobrassicin => 4-methoxyglucobrassicin + S-adenosyl-L-homocysteine + H+ (EC 2.1.1; RXN-2163)
   enzyme: indole glucosinolate methyltransferase [Arabidopsis thaliana], encoded by IGMT2 (AT1G21120), IGMT1 (AT1G21100)
9. 4-methoxyglucobrassicin + H2O => 4-methoxy-3-indolylmethyl glucosinolate aglycone + D-glucopyranose + H+ (EC 3.2.1.147; RXNQT-4359)
   enzyme: 4-methoxy-3-indolylmethylglucosinolate glucohydrolase [Arabidopsis thaliana], encoded by PEN2 (AT2G44490)
10. 4-methoxy-3-indolylmethyl glucosinolate aglycone => 4-methoxy-3-indolylmethylisothiocyanate + sulfate (RXNQT-4360; spontaneous)
11. 4-methoxy-3-indolylmethylisothiocyanate + glutathione => (glutathion-S-yl)-4-methoxy-3-indolylmethylisothiocyanate (EC 2.5.1; RXNQT-4361)
   no enzyme is linked to this step in the database
12. (glutathion-S-yl)-4-methoxy-3-indolylmethylisothiocyanate + 2 H2O => 4-methoxy-3-indolylmethylamine + raphanusamate + L-glutamate + glycine (RXNQT-4362)
   no enzyme is linked to this step in the database

Genes (6): PEN2, AT4G37400, AT5G57220, AT4G37430, IGMT2, IGMT1

Identifier: PWYQT-4477
Pathway class: Glucosinolate Activation
Expected taxonomic range: Brassicales
References: PMID 19095900, 18346197

Summary:
Glucosinolates are beta-thio-glucosides. They are found prominently in the order Capparales, which includes cabbage, mustard, oilseed rape, broccoli, and the model plant Arabidopsis. In addition to be responsible for the typical sharp taste and odor of many glucosinolate-producing plants, glucosinolates play an important role in plant defense. In plant herbivore defense, upon insect chewing on the plant tissues, glucosinolates are hydrolyzed and broken down to toxic compounds by the myrosinase (beta-thioglucoside glucohydrolase) system. In this process, bioactive isothiocyanate, simple nitrile and epithionitrile are produced from aliphatic glucosinolates, whereas, only isothiocyante and simple nitrile are produced from indole glucosinolates [PMID 18346197]. Additionally, indole glucosinolates can be hydrolyzed in vivo in living plant cells by the specific myrosinase PEN2-dependent pathway. The hydrolysis products in the PEN2- pathway are different from the insect chewing induced indole glucosinolate degradation indole glucosinolate breakdown (insect chewing induced), and are found bioactive in broad-spectrum antifungal defense [PMID 19095900].
